Curated chemical-gene interactions, Comparative Toxicogenomics Database (part 2 of 2)
Organism: Sus scrofa

- [Dietary Fats co-treated with the compound] results in decreased expression of PCLAF mRNA (PMID 21852083)
- [Dietary Fats co-treated with the compound] results in increased expression of PDE4D mRNA (PMID 21852083)
- the compound inhibits the reaction [Dietary Fats results in increased expression of PDZD2 mRNA] (PMID 21852083)
- [Dietary Fats co-treated with the compound] results in increased expression of PEG3 mRNA (PMID 21852083)
- [Dietary Fats co-treated with the compound] results in increased expression of PID1 mRNA (PMID 21852083)
- [Dietary Fats co-treated with the compound] results in decreased expression of PIK3R3 mRNA (PMID 21852083)
- [Dietary Fats co-treated with the compound] results in decreased expression of PIWIL3 mRNA (PMID 21852083)
- the compound inhibits the reaction [Dietary Fats results in increased expression of PLK4 mRNA] (PMID 21852083)
- the compound inhibits the reaction [Dietary Fats results in decreased expression of PPARA protein] (PMID 21739664)
- the compound inhibits the reaction [Dietary Fats results in decreased expression of PPARG protein] (PMID 21739664)
- the compound inhibits the reaction [Dietary Fats results in increased expression of PPAT mRNA] (PMID 21852083)
- [Dietary Fats co-treated with the compound] results in increased expression of PPBP mRNA (PMID 21852083)
- [Dietary Fats co-treated with the compound] results in increased expression of PPP1R3B mRNA (PMID 21852083)
- [Dietary Fats co-treated with the compound] results in increased expression of PROS1 mRNA (PMID 21852083)
- the compound inhibits the reaction [Dietary Fats results in increased expression of PRSS16 mRNA] (PMID 21852083)
- the compound inhibits the reaction [Dietary Fats results in increased expression of PSAT1 mRNA] (PMID 21852083)
- [Dietary Fats co-treated with the compound] results in decreased expression of PTCHD4 mRNA (PMID 21852083)
- [Dietary Fats co-treated with the compound] results in decreased expression of PTGS2 mRNA (PMID 21852083)
- the compound inhibits the reaction [PTGS2 protein results in increased chemical synthesis of Dinoprostone] (PMID 20825639)
- the compound inhibits the reaction [Dietary Fats results in increased expression of PTPRR mRNA] (PMID 21852083)
- [Dietary Fats co-treated with the compound] results in increased expression of RAB27B mRNA (PMID 21852083)
- [Dietary Fats co-treated with the compound] results in increased expression of RAB38 mRNA (PMID 21852083)
- [Dietary Fats co-treated with the compound] results in decreased expression of RARRES1 mRNA (PMID 21852083)
- the compound inhibits the reaction [Dietary Fats results in increased expression of RBP4 protein] (PMID 21739664)
- [Dietary Fats co-treated with the compound] results in decreased expression of RCAN1 mRNA (PMID 21852083)
- [Dietary Fats co-treated with the compound] results in decreased expression of REEP5 mRNA (PMID 21852083)
- [Dietary Fats co-treated with the compound] results in increased expression of RHOU mRNA (PMID 21852083)
- [Dietary Fats co-treated with the compound] results in decreased expression of RIPOR2 mRNA (PMID 21852083)
- the compound inhibits the reaction [Dietary Fats results in increased expression of RNF113A mRNA] (PMID 21852083)
- the compound inhibits the reaction [Dietary Fats results in increased expression of RNF128 mRNA] (PMID 21852083)
- [Dietary Fats co-treated with the compound] results in decreased expression of RPL17 mRNA (PMID 21852083)
- [Dietary Fats co-treated with the compound] results in decreased expression of RPL32 mRNA (PMID 21852083)
- [Dietary Fats co-treated with the compound] results in decreased expression of RPL6 mRNA (PMID 21852083)
- [Dietary Fats co-treated with the compound] results in increased expression of SBF2 mRNA (PMID 21852083)
- [Dietary Fats co-treated with the compound] results in decreased expression of SCML2 mRNA (PMID 21852083)
- [Dietary Fats co-treated with the compound] results in increased expression of SCPEP1 mRNA (PMID 21852083)
- [Dietary Fats co-treated with the compound] results in increased expression of SDS mRNA (PMID 21852083)
- [Dietary Fats co-treated with the compound] results in increased expression of SELP mRNA (PMID 21852083)
- [Dietary Fats co-treated with the compound] results in decreased expression of SERHL mRNA (PMID 21852083)
- [Dietary Fats co-treated with the compound] results in increased expression of SERPINB2 mRNA (PMID 21852083)
- [Dietary Fats co-treated with the compound] results in increased expression of SERPINE1 mRNA (PMID 21852083)
- [Dietary Fats co-treated with the compound] results in increased expression of SF1 mRNA (PMID 21852083)
- [Dietary Fats co-treated with the compound] results in decreased expression of SH3BGRL mRNA (PMID 21852083)
- [Dietary Fats co-treated with the compound] results in increased expression of SH3BGRL2 mRNA (PMID 21852083)
- [Dietary Fats co-treated with the compound] results in increased expression of SHLD2 mRNA (PMID 21852083)
- the compound inhibits the reaction [Dietary Fats results in increased expression of SHMT1 mRNA] (PMID 21852083)
- 6-chloro-2,3,4,9-tetrahydro-1H-carbazole-1-carboxamide inhibits the reaction [the compound inhibits the reaction [Lipopolysaccharides results in decreased expression of SIRT1 protein]] (PMID 36549457)
- the compound inhibits the reaction [Lipopolysaccharides results in decreased expression of SIRT1 protein] (PMID 36549457)
- [Dietary Fats co-treated with the compound] results in decreased expression of SLC20A1 mRNA (PMID 21852083)
- the compound inhibits the reaction [Dietary Fats results in increased expression of SLC24A5 mRNA] (PMID 21852083)
- the compound inhibits the reaction [Dietary Fats results in decreased expression of SLC2A4 protein] (PMID 21739664)
- [Dietary Fats co-treated with the compound] results in increased expression of SLC40A1 mRNA (PMID 21852083)
- the compound inhibits the reaction [Dietary Fats results in increased expression of SLC4A4 mRNA] (PMID 21852083)
- the compound inhibits the reaction [fumonisin B1 results in decreased expression of SOD1 mRNA] (PMID 37955343)
- the compound inhibits the reaction [fumonisin B1 results in decreased expression of SOD1 protein] (PMID 37955343)
- the compound inhibits the reaction [Lipopolysaccharides results in decreased expression of SOD1 mRNA] (PMID 36549457)
- [Dietary Fats co-treated with the compound] results in decreased expression of SOX13 mRNA (PMID 21852083)
- [Dietary Fats co-treated with the compound] results in decreased expression of SOX4 mRNA (PMID 21852083)
- the compound inhibits the reaction [Dietary Fats results in increased expression of SPARC mRNA] (PMID 21852083)
- [Dietary Fats co-treated with the compound] results in decreased expression of SPC25 mRNA (PMID 21852083)
- [Dietary Fats co-treated with the compound] results in increased expression of SPEN mRNA (PMID 21852083)
- [Dietary Fats co-treated with the compound] results in decreased expression of SPP1 mRNA (PMID 21852083)
- [Dietary Fats co-treated with the compound] results in increased expression of SSX2IP mRNA (PMID 21852083)
- the compound inhibits the reaction [Dietary Fats results in increased expression of STX8 mRNA] (PMID 21852083)
- [Dietary Fats co-treated with the compound] results in increased expression of SYTL4 mRNA (PMID 21852083)
- the compound inhibits the reaction [Dietary Fats results in increased expression of TAGLN2 mRNA] (PMID 21852083)
- [Dietary Fats co-treated with the compound] results in increased expression of TFPI mRNA (PMID 21852083)
- [Dietary Fats co-treated with the compound] results in increased expression of TGFB2 mRNA (PMID 21852083)
- [Dietary Fats co-treated with the compound] results in increased expression of THRAP3 mRNA (PMID 21852083)
- the compound inhibits the reaction [Dietary Fats results in increased expression of TIMP3 mRNA] (PMID 21852083)
- the compound inhibits the reaction [fumonisin B1 results in decreased expression of TJP1 mRNA] (PMID 37955343)
- the compound inhibits the reaction [fumonisin B1 results in decreased expression of TJP1 protein] (PMID 37955343)
- [Dietary Fats co-treated with the compound] results in increased expression of TMED4 mRNA (PMID 21852083)
- [Dietary Fats co-treated with the compound] results in increased expression of TMEM117 mRNA (PMID 21852083)
- [Dietary Fats co-treated with the compound] results in increased expression of TMEM40 mRNA (PMID 21852083)
- [Dietary Fats co-treated with the compound] results in increased expression of TMEM47 mRNA (PMID 21852083)
- [Dietary Fats co-treated with the compound] results in decreased expression of TMSB10 mRNA (PMID 21852083)
- [Dietary Fats co-treated with the compound] results in decreased expression of TMSB4Y mRNA (PMID 21852083)
- the compound inhibits the reaction [fumonisin B1 results in increased expression of TNF mRNA] (PMID 37955343)
- [Dietary Fats co-treated with the compound] results in decreased expression of TOP2A mRNA (PMID 21852083)
- the compound results in increased expression of and results in increased acetylation of TP53 protein (PMID 23065251)
- [Dietary Fats co-treated with the compound] results in decreased expression of TPX2 mRNA (PMID 21852083)
- the compound inhibits the reaction [Dietary Fats results in increased expression of TRAC mRNA] (PMID 21852083)
- [Dietary Fats co-treated with the compound] results in decreased expression of TRGV9 mRNA (PMID 21852083)
- the compound inhibits the reaction [Dietary Fats results in increased expression of TRIM13 mRNA] (PMID 21852083)
- [Dietary Fats co-treated with the compound] results in decreased expression of TSC22D2 mRNA (PMID 21852083)
- [Dietary Fats co-treated with the compound] results in decreased expression of UBE2C mRNA (PMID 21852083)
- [Dietary Fats co-treated with the compound] results in increased expression of UBE2U mRNA (PMID 21852083)
- [Dietary Fats co-treated with the compound] results in increased expression of UGT2B11 mRNA (PMID 21852083)
- the compound inhibits the reaction [Dietary Fats results in increased expression of UHRF1 mRNA] (PMID 21852083)
- [Dietary Fats co-treated with the compound] results in increased expression of USH2A mRNA (PMID 21852083)
- [Dietary Fats co-treated with the compound] results in decreased expression of VAV3 mRNA (PMID 21852083)
- [Melatonin co-treated with bisphenol A co-treated with the compound] results in increased expression of and results in increased phosphorylation of VIM protein (PMID 38848930)
- [Dietary Fats co-treated with the compound] results in decreased expression of WEE1 mRNA (PMID 21852083)
- the compound promotes the reaction [Dietary Fats results in increased expression of ZDHHC2 mRNA] (PMID 21852083)
- [Dietary Fats co-treated with the compound] results in decreased expression of ZNF462 mRNA (PMID 21852083)
- the compound inhibits the reaction [Dietary Fats results in increased expression of ZNF507 mRNA] (PMID 21852083)
- the compound inhibits the reaction [Dietary Fats results in increased expression of ZNF6 mRNA] (PMID 21852083)

Effects on cell and tissue processes:
- the compound inhibits the reaction [Lipopolysaccharides results in decreased actin filament polymerization], in Oocytes (PMID 36549457)
- the compound results in increased activation of protein kinase B activity, in Liver (PMID 21739664)
- the compound results in increased activation of protein kinase B activity, in Muscle, Skeletal (PMID 21739664)
- the compound results in decreased alpha-amylase activity, in Pancreas (PMID 28724199)
- the compound inhibits the reaction [Lipopolysaccharides results in decreased alpha-tubulin acetylation], in Oocytes (PMID 36549457)
- [the compound co-treated with SIRT1 mutant form] results in increased apoptotic process, in Adipocytes (PMID 23065251)
- the compound inhibits the reaction [fumonisin B1 results in increased apoptotic process], in Intestines, Epithelial Cells, Cell Line (PMID 37955343)
- the compound inhibits the reaction [Lipopolysaccharides results in increased apoptotic process], in Oocytes (PMID 36549457)
- the compound results in increased apoptotic process, in Adipocytes (PMID 23065251)
- the compound inhibits the reaction [[Lipopolysaccharides affects ATP metabolic process] which results in decreased abundance of Adenosine Triphosphate], in Oocytes, Mitochondria (PMID 36549457)
- [Melatonin co-treated with bisphenol A co-treated with the compound] results in decreased cell-cell adhesion in response to extracellular stimulus, in Endometrium, Cells, Cultured (PMID 38848930)
- the compound inhibits the reaction [fumonisin B1 results in decreased cellular metabolic process], in Intestines, Epithelial Cells, Cell Line (PMID 37955343)
- the compound inhibits the reaction [[fumonisin B3 co-treated with fumonisin B2 co-treated with fumonisin B1] results in decreased cellular metabolic process], in Intestines, Epithelial Cells, Cell Line (PMID 37955343)
- 3-((3-trifluoromethyl)phenyl)-5-((3-carboxyphenyl)methylene)-2-thioxo-4-thiazolidinone inhibits the reaction [Colforsin promotes the reaction [the compound results in increased chloride transport]], in Nose, Epithelial Cells (PMID 25946147)
- Colforsin promotes the reaction [the compound results in increased chloride transport], in Nose, Epithelial Cells (PMID 25946147)
- the compound results in increased chloride transport, in Nose, Epithelial Cells (PMID 25946147)
- the compound inhibits the reaction [Lipopolysaccharides results in decreased cortical granule], in Oocytes (PMID 36549457)
- the compound inhibits the reaction [[fumonisin B1 results in increased detection of oxidative stress] which results in increased abundance of Reactive Oxygen Species], in Intestines, Epithelial Cells, Cell Line (PMID 37955343)
- the compound inhibits the reaction [Lipopolysaccharides results in increased DNA catabolic process, endonucleolytic], in Oocytes (PMID 36549457)
- the compound inhibits the reaction [[Lipopolysaccharides results in increased DNA catabolic process, endonucleolytic] which results in increased expression of H2AX protein], in Oocytes (PMID 36549457)
- the compound inhibits the reaction [Lipopolysaccharides results in decreased embryonic cleavage], in Embryo, Mammalian (PMID 36549457)
- the compound inhibits the reaction [fumonisin B1 affects epithelial cell-cell adhesion], in Intestines, Epithelial Cells, Cell Line (PMID 37955343)
- 6-chloro-2,3,4,9-tetrahydro-1H-carbazole-1-carboxamide inhibits the reaction [the compound inhibits the reaction [Lipopolysaccharides affects establishment of meiotic spindle localization]], in Oocytes (PMID 36549457)
- the compound inhibits the reaction [Lipopolysaccharides affects establishment of meiotic spindle localization], in Oocytes (PMID 36549457)
- the compound affects galactose metabolic process, in Endometrium, Cells, Cultured, Organoids (PMID 38848930)
- [the compound affects galactose metabolic process] which results in decreased abundance of Galactose, in Endometrium, Cells, Cultured, Organoids (PMID 38848930)
- the compound inhibits the reaction [Dietary Fats results in decreased glucose homeostasis], in Blood (PMID 21739664)
- the compound inhibits the reaction [[Dietary Fats results in decreased glucose homeostasis] which results in increased abundance of Blood Glucose], in Blood (PMID 21739664)
- the compound affects glucose metabolic process, in Endometrium, Cells, Cultured, Organoids (PMID 38848930)
- [the compound affects glucose metabolic process] which results in decreased secretion of Glucose, in Endometrium, Cells, Cultured, Organoids, Extracellular Fluid (PMID 38848930)
- 6-chloro-2,3,4,9-tetrahydro-1H-carbazole-1-carboxamide inhibits the reaction [the compound inhibits the reaction [Lipopolysaccharides affects homologous chromosome orientation involved in meiotic metaphase I plate congression]], in Oocytes (PMID 36549457)
- the compound inhibits the reaction [Lipopolysaccharides affects homologous chromosome orientation involved in meiotic metaphase I plate congression], in Oocytes (PMID 36549457)
- the compound inhibits the reaction [Lipopolysaccharides affects meiosis I cell cycle process], in Oocytes (PMID 36549457)
- the compound inhibits the reaction [Lipopolysaccharides results in increased mitochondrial depolarization], in Oocytes, Mitochondria (PMID 36549457)
- 6-chloro-2,3,4,9-tetrahydro-1H-carbazole-1-carboxamide inhibits the reaction [the compound inhibits the reaction [Lipopolysaccharides results in decreased mitochondrion organization]], in Oocytes, Mitochondria (PMID 36549457)
- the compound inhibits the reaction [Lipopolysaccharides results in decreased mitochondrion organization], in Oocytes, Mitochondria (PMID 36549457)
- the compound inhibits the reaction [Lipopolysaccharides results in decreased ovarian cumulus expansion], in Oocytes (PMID 36549457)
- the compound inhibits the reaction [Tobacco Smoke Pollution results in increased positive regulation of protein catabolic process], in Heart (PMID 23890407)
- 6-chloro-2,3,4,9-tetrahydro-1H-carbazole-1-carboxamide inhibits the reaction [the compound inhibits the reaction [[Lipopolysaccharides affects reactive oxygen species metabolic process] which results in increased abundance of Reactive Oxygen Species]], in Oocytes (PMID 36549457)
- the compound inhibits the reaction [[Lipopolysaccharides affects reactive oxygen species metabolic process] which results in increased abundance of Reactive Oxygen Species], in Oocytes (PMID 36549457)
- the compound inhibits the reaction [Lipopolysaccharides results in decreased regulation of mitochondrial membrane potential], in Oocytes, Mitochondria (PMID 36549457)

Compound: Resveratrol (MeSH D000077185)
